24-epi-campesterol, fucosterol, and clionasterol biosynthesis (diatoms) (MetaCyc pathway; reactions matched in BKMS-react)

- 3beta-hydroxysteroid 3-dehydrogenase (EC 1.1.1.270) [Homo sapiens HSD3B1, AKR1C1, HSD17B7, DHRS11; Mus musculus Hsd3b1, Hsd3b4, Hsd3b5, Hsd17b7, Dhrs11; Saccharomyces cerevisiae S288C ERG27]: cycloeucalenone + NADPH + H+ = cycloeucalenol + NADP+
   note: This reaction is similar to E.C. 1.1.1.270.; natural substrates
   ids: MetaCyc RXN-11929; BRENDA BS188009
- cycloartenol 24-C-methyltransferase (EC 2.1.1.142); 24-methylenesterol C-methyltransferase (EC 2.1.1.143) [Arabidopsis thaliana SMT2, SMT3]; sterol 24-C-methyltransferase (EC 2.1.1.41) [Saccharomyces cerevisiae S288C ERG6; Arabidopsis thaliana SMT1]: S-adenosyl-L-methionine + cycloartenol = S-adenosyl-L-homocysteine + 24-methylenecycloartanol
   note: Requirement for |FRAME: S-ADENOSYLMETHIONINE| extrapolated from sequence homologies with yeast ERG6 |CITS: [10852933]|; natural substrates
   ids: KEGG R07481; MetaCyc RXN-4021; SABIO-RK 12309; BRENDA BS232405
-  (EC 2.1.1.M86): S-adenosyl-L-methionine + 24-methylidenelophenol = S-adenosyl-L-homocysteine + (24E)-24-ethylidenelophenol + H+
   note: natural substrates
   ids: MetaCyc RXN-22199
- cholestenol DELTA-isomerase (EC 5.3.3.5) [Homo sapiens EBP; Mus musculus Ebp; Arabidopsis thaliana At1g20050]: 4alpha-methyl-5alpha-ergosta-8,24-dien-3beta-ol = 24-methylenelophenol
   note: natural substrates
   ids: KEGG R07484; MetaCyc RXN-4161; BRENDA BS418315
- DELTA7-sterol 5(6)-desaturase (EC 1.14.19.20) [Homo sapiens SC5D; Mus musculus Sc5d; Saccharomyces cerevisiae S288C ERG3; Arabidopsis thaliana STE1, HDF7]: episterol + O2 + ferrocytochrome b5 = DELTA5,7-episterol + H2O + ferricytochrome b5
   note: natural substrates, protein
   ids: KEGG R07491; MetaCyc RXN3O-218; BRENDA BS428606
- plant 4,4-dimethylsterol C-4alpha-methyl-monooxygenase (EC 1.14.18.10) [Arabidopsis thaliana SMO1-1, SMO1-2]: 24-methylidenecycloartanol + 6 ferrocytochrome b5 + 3 O2 + 6 H+ = 3beta-hydroxy-4beta,14alpha-dimethyl-9beta,19-cyclo-5alpha-ergost-24(241)-en-4alpha-carboxylate + 6 ferricytochrome b5 + 4 H2O
   note: natural substrates, protein
   ids: MetaCyc RXN-19720; BRENDA BR52723
- plant 4alpha-monomethylsterol monooxygenase (EC 1.14.18.11) [Arabidopsis thaliana SMO1-3, SMO2-1, SMO2-2]: 24-methylidenelophenol + 6 ferrocytochrome b5 + 3 O2 + 6 H+ = 3beta-hydroxyergosta-7,24(241)-dien-4alpha-carboxylate + 6 ferricytochrome b5 + 4 H2O
   note: natural substrates, protein
   ids: MetaCyc RXN-19724; BRENDA BR52727
- plant 4alpha-monomethylsterol monooxygenase (EC 1.14.18.11) [Arabidopsis thaliana SMO1-3, SMO2-1, SMO2-2]: (24E)-24-ethylidenelophenol + ferrocytochrome b5 + dioxygen + H+ = (24E)-4alpha-carboxy-stigmasta-7,24(241)-dien-3beta-ol + ferricytochrome b5 + H2O
   note: natural substrates, protein
   ids: MetaCyc RXN-22203
- DELTA7-sterol 5(6)-desaturase (EC 1.14.19.20) [Homo sapiens SC5D; Mus musculus Sc5d; Saccharomyces cerevisiae S288C ERG3; Arabidopsis thaliana STE1, HDF7]: isoavenasterol + ferrocytochrome b5 + dioxygen + H+ = 5-dehydroisoavenasterol + ferricytochrome b5 + H2O
   note: natural substrates, protein
   ids: MetaCyc RXN-22206
-  (EC 1.3.1); DELTA24(241)-sterol reductase (EC 1.3.1.71) [Saccharomyces cerevisiae S288C ERG4]; DELTA24-sterol reductase (EC 1.3.1.72) [Homo sapiens DHCR24; Mus musculus Dhcr24; Arabidopsis thaliana DIM]: 24-methylenecholesterol + NADPH + H+ = dihydrobrassicasterol + NADP+
   note: natural substrates
   ids: MetaCyc RXN-22207; BRENDA BS442822
- plant 3beta-hydroxysteroid-4alpha-carboxylate 3-dehydrogenase (decarboxylating) (EC 1.1.1.418) [Arabidopsis thaliana 3BETAHSD/D1, 3BETAHSD/D2]: 4alpha-carboxy-4beta,14alpha-dimethyl-9beta,19-cycloergost-24(241)-en-3beta-ol + NAD+ = 4alpha,14alpha-dimethyl-9beta,19-cyclo-ergost-24(241)-en-3-one + CO2 + NADH + H+
   note: This reaction is similar to EC 1.1.1.270.; natural substrates
   ids: MetaCyc RXN-11928; BRENDA BS446830
- plant 3beta-hydroxysteroid-4alpha-carboxylate 3-dehydrogenase (decarboxylating) (EC 1.1.1.418) [Arabidopsis thaliana 3BETAHSD/D1, 3BETAHSD/D2]: 3beta-Hydroxyergosta-7,24(24(1))-dien-4alpha-carboxylate + NAD+ <=> Episterone + NADH + CO2 + H+
   note: natural substrates
   ids: MetaCyc RXN-11933
- sterol 14alpha-demethylase (EC 1.14.14.154) [Homo sapiens CYP51A1; Mus musculus Cyp51a1; Saccharomyces cerevisiae S288C ERG11; Arabidopsis thaliana CYP51G1]: obtusifoliol + dioxygen + reduced [NADPH-hemoprotein reductase] = 4alpha-methyl-5alpha-ergosta-8,14,24(28)-trien-3beta-ol + formate + H2O + oxidized [NADPH-hemoprotein reductase] + H+
   note: natural substrates, generic, protein
   ids: MetaCyc 1.14.13.70-RXN
- DELTA24(241)-sterol reductase (EC 1.3.1.71) [Saccharomyces cerevisiae S288C ERG4]: clionasterol + NADP+ = fucosterol + NADPH + H+
   note: This reaction was observed in the alga |FRAME: TAX-3072| (previously known as Chlorella ellipsoidea) |CITS: [16656701]|.; natural substrates
   ids: MetaCyc RXN-22196
- 3beta-hydroxysteroid 3-dehydrogenase (EC 1.1.1.270) [Homo sapiens HSD3B1, AKR1C1, HSD17B7, DHRS11; Mus musculus Hsd3b1, Hsd3b4, Hsd3b5, Hsd17b7, Dhrs11; Saccharomyces cerevisiae S288C ERG27]: isoavenasterol + NADP+ = isoavenastenone + NADPH + H+
   note: natural substrates
   ids: MetaCyc RXN-22205
- 7-dehydrocholesterol reductase (EC 1.3.1.21) [Homo sapiens DHCR7; Mus musculus Dhcr7; Arabidopsis thaliana DWF5]: chalinasterol + NADP+ = ergosta-5,7,24(28)-trien-3beta-ol + NADPH + H+
   note: natural substrates
   ids: MetaCyc RXN-707
- Cycloeucalenol cycloisomerase (EC 5.5.1.9) [Arabidopsis thaliana CPI1]: Cycloeucalenol = obtusifoliol
   note: natural substrates
   ids: KEGG R03775; MetaCyc CYCLOEUCALENOL-CYCLOISOMERASE-RXN; BRENDA BR267
- plant 3beta-hydroxysteroid-4alpha-carboxylate 3-dehydrogenase (decarboxylating) (EC 1.1.1.418) [Arabidopsis thaliana 3BETAHSD/D1, 3BETAHSD/D2]: (24E)-4alpha-carboxy-stigmasta-7,24(241)-dien-3beta-ol + NAD+ = isoavenastenone + NADH + CO2
   note: natural substrates
   ids: MetaCyc RXN-22204
-  (EC 1.1.1); 3beta-hydroxysteroid 3-dehydrogenase (EC 1.1.1.270) [Homo sapiens HSD3B1, AKR1C1, HSD17B7, DHRS11; Mus musculus Hsd3b1, Hsd3b4, Hsd3b5, Hsd17b7, Dhrs11; Saccharomyces cerevisiae S288C ERG27]: Episterone + NADPH + H+ <=> Episterol + NADP+
   note: natural substrates
   ids: MetaCyc RXN-11934
- DELTA14-sterol reductase (EC 1.3.1.70) [Homo sapiens TM7SF2, LBR; Mus musculus Tm7sf2, Lbr; Saccharomyces cerevisiae S288C ERG24; Arabidopsis thaliana FK]: 4alpha-methyl-5alpha-ergosta-8,14,24(28)-trien-3beta-ol + NADPH + H+ = 4alpha-methylfecosterol + NADP+
   note: natural substrates
   ids: KEGG R07483; MetaCyc RXN-4144; BRENDA BS370809
- 7-dehydrocholesterol reductase (EC 1.3.1.21) [Homo sapiens DHCR7; Mus musculus Dhcr7; Arabidopsis thaliana DWF5]: fucosterol + NADP+ = 5-dehydroisoavenasterol + NADPH + H+
   note: natural substrates
   ids: MetaCyc RXN-22198
Gene names in square brackets are Swiss-Prot proteins with that EC number.